# TSSK4
Organism: Homo sapiens
Identifier: Q6SA08
Protein name: Testis-specific serine/threonine-protein kinase 4

Regulation collected from pathway and interaction resources:
- ATM (Serine-protein kinase ATM) acts on TSSK4 [SPIKE; PMID 17525332]

Intercellular roles and location: intracellular, receptor, transmembrane